MNXR149615: sphinganine,ferrocytochrome b5:oxygen oxidoreductase (C4-hydroxylating)

Reaction: (4R)-hydroxysphinganine (MNXM1104918) + 2 Ferricytochrome b5 (MNXM726598) + H2O (WATER) = 2 Ferrocytochrome b5 (MNXM726616) + sphinganine (MNXM733692) + O2 (MNXM735438)
Not balanced or not checked.
Compounds:
- (4R)-hydroxysphinganine (MNXM1104918; chebi:64124), C18H40NO3, charge 1, SMILES CCCCCCCCCCCCCC[C@@H](O)[C@@H](O)[C@@H]([NH3+])CO
- Ferricytochrome b5 (MNXM726598; keggC:C00996)
- H2O (WATER; mnx:WATER), H2O, charge 0, SMILES [H]O[H]
- Ferrocytochrome b5 (MNXM726616; keggC:C00999)
- sphinganine (MNXM733692; chebi:57817), C18H40NO2, charge 1, SMILES CCCCCCCCCCCCCCC[C@@H](O)[C@@H]([NH3+])CO
- O2 (MNXM735438; chebi:15379), O2, charge 0, SMILES O=O
EC numbers: 1.14.18.5 (sphingolipid C4-monooxygenase)

The same reaction in each source database:
- KEGG R06525 (sphinganine,ferrocytochrome b5:oxygen oxidoreductase (C4-hydroxylating)): Sphinganine + 2 Ferrocytochrome b5 + Oxygen + 2 H+ <=> Phytosphingosine + 2 Ferricytochrome b5 + H2O
